Pathway figure: Carcinogenesis of Triple-Negative Breast Cancer and Sex Steroid Hormones
Paper: Carcinogenesis of Triple-Negative Breast Cancer and Sex Steroid Hormones. Naoko Honma, et al. Cancers (Basel). 2021 Jun;13(11):2588. PMC8197527, F6
Automatic matches of the figure's words to Homo sapiens gene names (unchecked): AR, CDH1, ZEB1

Caption: Proposed mechanism for the combined effect of AR and ER-β on TNBC. ER-β expression reverses the aggravating role of AR: indirectly through inhibition of the signal transduction pathway activated by AR, or directly by forming a heterodimer with AR, inhibiting it from forming homodimers []. ER-β1 also suppresses the invasion, migration, and metastatic abilities of these cells by suppressing ZEB1. Activation of AR promotes ER-β production by functioning as a transcription factor that directly binds to the ER-β promoter [].
